EC 3.4.11.21: aspartyl aminopeptidase (BRENDA) (part 1 of 2)
Reaction: release of an N-terminal aspartate or glutamate from a peptide, with a preference for aspartate
Class: Hydrolases > Acting on peptide bonds (peptidases) > Aminopeptidases
Synonyms: More, Aminopeptidase, aminopeptidase A, aspartate aminopeptidase, L-aspartate aminopeptidase, glutamyl aminopeptidase, alpha-aspartyl dipeptidase, angiotensinase, aspartic aminopeptidase, EC 3.4.11.7, Asp-AP, aspartyl-AP, peptidase E, APA, AAP, aspartyl aminopeptidase, DAP, PepA, Yhr113w, AspAP, acid aminopeptidase, soluble acid aminopeptidase, acid peptidase, M18 aspartyl aminopeptidase, M18AAP, Ape4, DNPEP, PfM18AAP, PvM18AAP, glutamyl (aspartyl)-specific aminopeptidase A, Lb-PepA, Lc-PepA, Ape4 aspartyl aminopeptidase, Ape4 metalloprotease, CNAG_01169, TgAAP, TGGT1_297970, aspartyl(glutamyl)-specific aminopeptidase

Danielsen, E.M.; Noren, O.; Sjoestroem, H.; Ingram, J.; Kenny, A.J. Proteins of the kidney microvillar membrane. Aspartate aminopeptidase: purification by immunoadsorbent chromatography and properties of the detergent- and proteinase-solubilized forms (1980), Biochem. J., 189, 591-603.
Organisms: Sus scrofa
Protein: pig
Substrates and products: Arg 2-naphthylamide + H2O -> Arg + 2-naphthylamine; Asp 2-naphthylamide + H2O -> Asp + 2-naphthylamine (attacked more rapidly than 2-naphthylamide derivates of neutral or basic amino acids); Glu 2-naphthylamide + H2O -> Glu + 2-naphthylamine (attacked more rapidly than 2-naphthylamide derivatives of neutral or basic amino acids); Lys 2-naphthylamide + H2O -> Lys + 2-naphthylamine
Metals and ions: Ba2+ (activation); Ca2+ (4fold activation for Glu 2-naphthylamide at 0.1 mM and above)
Inhibitors (-): Ca2+; Cu2+ (strongly inhibitory); EDTA (strong inhibitory from 2 mM to 5 mM); EGTA (slightly inhibitory from 2 mM to 5 mM); Zn2+ (strongly inhibitory)
KM: 0.35 mM for Glu 2-naphthylamide
Specific activity: 0.07 µmol/min/mg
Localisation: microsome
Source tissue: renal cortex
Post-translational modification: side-chain modification (carbohydrate)
Subunits: dimer (electron microscopy analysis, 6.5 nm diameter for each monomer)
Molecular weight: 270000 Da (native gel filtration of the proteinase treated form); 350000-400000 Da (native gel filtration of detergent-treated form)
pH optimum: 6.5-7
pH range: 4.5-8.5 (outside the range little activity measurable)
Thermal stability: 60 °C (50% loss of activity in 20 min)
Purification: 2000fold to homogeneity, Triton X-100 solubilized microsomal fraction, DEAE-cellulose chromatography, immunoadsorbent chromatography; proteinase solubilized microsomal fraction, DEAE-cellulose chromatography, immunoadsorbent chromatography to homogeneity
Names used: EC 3.4.11.7 (related)

Ramirez-Exposito, M.J.; Martinez, J.M.; Prieto, I.; Alba, F.; Ramirez, M. Comparative distribution of glutamyl and aspartyl aminopeptidase activities in mouse organs (2000), Horm. Metab. Res., 32, 161-163.
Organisms: Mus musculus
Natural substrates and products: angiotensin + H2O -> Asp + des-Asp-angiotensin (metabolism of angiotensin I, angiotensin II, cholecystokinin-8 and neuropeptide, solube and membrane-bound AspAP play different functional roles in the brain)
Substrates and products: Asp 2-naphthylamide + H2O -> Asp + 2-naphthylamine (higher affinity for Asp 2-naphthylamide than for Glu 2-naphthylamide); Glu 2-naphthylamide + H2O -> Glu + 2-naphthylamine
Source tissue: adrenal gland; kidney (highest activity for membrane-bound Asp-AP); liver; lung (high levels for membrane-bound Asp-AP); testis (highest activity for soluble Asp-AP)
Names used: Asp-AP

Wilk, S.; Wilk, E.; Magnusson, R.P. Purification, characterization and cloning of a cytosolic aspartyl aminopeptidase (1998), J. Biol. Chem., 273, 15961-15970.
Organisms: Homo sapiens, Rattus sp., Oryctolagus cuniculus
Protein: rabbit [Oryctolagus cuniculus]
Natural substrates and products: angiotensin + H2O -> Asp + des-Asp-angiotensin (intracellular protein and peptide metabolism) [Homo sapiens, Oryctolagus cuniculus, Rattus sp.]
Substrates and products: angiotensin II + H2O -> Asp + angiotensin III (octapeptides preferred to tetrapeptides) [Oryctolagus cuniculus]; Asp-Ala-Pro-2-naphthylamide + H2O -> Asp + Ala-Pro-2-naphthylamide (preferring acidic amino acids favouring aspartyl residues, requires a free alpha-amino group) [Oryctolagus cuniculus]; Asp-Ala-Pro-sulfamethoxazole + H2O -> Asp + Ala-Pro-sulfamethoxazole [Homo sapiens, Oryctolagus cuniculus]; Asp-Xaa-Xaa-Xaa + H2O -> Asp + Xaa-Xaa-Xaa (neutral or hydrophobic amino acids in P1 position preferred) [Oryctolagus cuniculus]; Glu-Ala-Pro-naphthylamide + H2O -> Glu + Ala-Pro-naphthylamide [Oryctolagus cuniculus]
Activators (+): bacitracin (activating at 0.2 mM) [Oryctolagus cuniculus]
Inhibitors (-): 1,10-phenanthroline (after preincubation total loss of activity) [Oryctolagus cuniculus]; dithiothreitol (88% inhibition at 1 mM) [Oryctolagus cuniculus]; p-chloromercuribenzoate [Oryctolagus cuniculus]; Zn2+ (50% inhibition at 0.4 M, after preincubation total inhibition) [Oryctolagus cuniculus]
Ki: 0.4 mM for Zn2+ (after preincubation total inhibition) [Oryctolagus cuniculus]
KM: 0.05-2.8 mM for Asp-Xaa-Xaa-Xaa [Oryctolagus cuniculus]; 0.25 mM for angiotensin II [Oryctolagus cuniculus]; 2 mM for Asp-Ala-Pro-sulfamethoxazole [Oryctolagus cuniculus]; 2 mM for Asp-Ala-Pro-naphthylamide [Oryctolagus cuniculus]; 2.3 mM for Asp-Ala-Pro-sulfamethoxazole (overexpressed enzyme) [Homo sapiens]; 8.4 mM for Glu-Ala-Pro-naphthylamide [Oryctolagus cuniculus]
Specific activity: 0.013-0.058 µmol/min/mg [Rattus sp.]; 0.272-0.332 µmol/min/mg (overexpression in Escherichia coli) [Homo sapiens]
Localisation: cytosol [Oryctolagus cuniculus, Rattus sp.]
Source tissue: brain [Oryctolagus cuniculus, Rattus sp.]; heart [Rattus sp.]; intestine [Rattus sp.]; kidney [Rattus sp.]; liver [Rattus sp.]; lung [Rattus sp.]; spleen [Rattus sp.]; testis [Rattus sp.]
Molecular weight: 55000 Da (SDS-PAGE) [Oryctolagus cuniculus]; 440000 Da (native gel filtration) [Oryctolagus cuniculus]
pH optimum: 7-7.5 [Oryctolagus cuniculus]
Cloning: expression in Escherichia coli [Homo sapiens]
Purification: 722fold near homogeneity by conventional chromatography techniques [Oryctolagus cuniculus]

Iribar, C.; Esteban, M.J.; Martinez, J.M.; Peinado, J.M. Decrease in cytosolic aspartyl-aminopeptidase but not in alanyl-aminopeptidase activity in the frontal cortex of the aged rat (1995), Brain Res., 687, 211-213.
Organisms: Rattus sp.
Natural substrates and products: angiotensin + H2O -> Asp + des-Asp-angiotensin; aspartyl peptides + H2O -> Asp + des-Asp-angiotensin (activation and degradation of several neuropeptides, excitatory Asp and Glu implicated in pathogenesis of different neurogeneratives diseases)
Substrates and products: Asp 2-naphthylamide + H2O -> Asp + 2-naphthylamine
Localisation: cytosol
Source tissue: brain; frontal lobe (29 and 33 months old rats show a 50% decrease of enzymatic activity)
Names used: Asp-AP; aspartyl-AP; EC 3.4.11.7 (related)

Nathan, P.B.; Ahmad, S.I.; Griffin, M. Identification and characterization of an aspartate-specific peptidase (peptidase E) in Escherichia coli K12 (1989), Biochem. Soc. Trans., 17, 354.
Organisms: Escherichia coli
Natural substrates and products: aspartyl peptides + H2O -> Asp + des-Asp-angiotensin (catabolism of intracellular proteins, breakdown of abnormal cell proteins, supplement of nutritional sources)
Substrates and products: Asp-Ala + H2O -> Asp + Ala; Asp-Lys + H2O -> Asp + Lys
Source tissue: cell culture
Molecular weight: 35000 Da (native gel filtration, SDS-PAGE)
Purification: partial, ammonium sulfate fractionation, gel filtration, ion-exchange chromatography
Names used: peptidase E

Zhang, H.; Zhang, J.; Wang, X.; Yang, W.; Lu, J. Biochemical characterization of alpha-aspartyl dipeptidase. Cloning and expression of its gene (1998), Ann. N. Y. Acad. Sci., 864, 621-625.
Organisms: Salmonella enterica subsp. enterica serovar Typhimurium
Natural substrates and products: Asp-Xaa + H2O <=> Asp + Xaa
Substrates and products: Asp-Xaa-Xaa + H2O <=> Asp + Xaa-Xaa (no activity on oligopeptides larger than tripeptides)
Inhibitors (-): diethyl diphosphate; Phenylglyoxal; pyridoxal 5'-phosphate
KM: 0.94 mM for Asp-Xaa (overexpressed enzyme)
Molecular weight: 26000 Da (single polypeptide)
pH optimum: 7.2
pH stability: 7-8.5 (rather stable)
Thermal stability: 50 °C (remarkably stable below 50°C, soon inactivated at 60°C)
Cloning: expression in Escherichia coli
Purification: non-fusion protein expressed in Escherichia coli, 440fold to homogeneity
Renaturation: solubilization of inclusion bodies by treatment with 0.6% Triton X-100, pH 10.0, 30 mM NaCl at 40°C for 20 min
Application: synthesis (dipeptide sweeteners aspartame and alitame)
Names used: peptidase E

Wilk, S.; Wilk, E.; Magnusson, R.P. Identification of histidine residues important in the catalysis and structure of aspartyl aminopeptidase (2002), Arch. Biochem. Biophys., 407, 176-183.
Organisms: Homo sapiens
Variants: H170F (inactive mutant enzyme); H33F (mutant enzyme with decreased turnover number); H349F (mutant enzyme with decreased turnover number); H352F (dramatically reduced activity, destabilization of quarternary structure and dissociation of the native 440000 Da enzyme); H359F (mutant enzyme with decreased turnover number); H363F (mutant enzyme with decreased turnover number); H440F (inactive mutant enzyme); H94F (inactive mutant enzyme)
Names used: aspartyl aminopeptidase; DAP

Banegas, I.; Prieto, I.; Alba, F.; Vives, F.; Araque, A.; Segarra, A.B.; Duran, R.; de Gasparo, M.; Ramirez, M. Angiotensinase activity is asymmetrically distributed in the amygdala, hippocampus and prefrontal cortex of the rat (2005), Behav. Brain Res., 156, 321-326.
Organisms: Rattus norvegicus
Natural substrates and products: angiotensin II + H2O -> Asp + angiotensin III (aspartyl aminopeptidase and several other aminopeptidases, i.e. angiotensinases, are involved in angiotensin II and cholecystokinin, CCK, metabolism, angiotensin II is the principal effector of the renin-angiotensin-system, RAS, which induces vasoconstriction and increases sodium and water retention thereby leading to increased blood pressure)
Substrates and products: angiotensin II + H2O -> Asp + angiotensin III (i.e. Asp-Tyr-Arg-Val-Tyr-Ile-His-Pro-Phe; product: i.e. Tyr-Arg-Val-Tyr-Ile-His-Pro-Phe)
Localisation: soluble
Source tissue: amygdala; brain (bilateral distribution of aminopeptidases in stress-related areas, overview); hippocampus (predominantly left hemisphere); prefrontal cortex
Names used: angiotensinase; AspAP; aspartyl-AP

Yokoyama, R.; Kawasaki, H.; Hirano, H. Identification of yeast aspartyl aminopeptidase gene by purifying and characterizing its product from yeast cells (2006), FEBS J., 273, 192-198.
Organisms: Saccharomyces cerevisiae, Saccharomyces cerevisiae B-8032
Substrates and products: angiotensin I + H2O -> ? [Saccharomyces cerevisiae, Saccharomyces cerevisiae B-8032]; angiotensin I + H2O -> Asp + Arg-Val-Tyr-Ile-His-Pro-Phe-His-Leu (i.e. Asp-Arg-Val-Tyr-Ile-His-Pro-Phe-His-Leu) [Saccharomyces cerevisiae, Saccharomyces cerevisiae B-8032]; angiotensin II + H2O -> ? [Saccharomyces cerevisiae, Saccharomyces cerevisiae B-8032]; angiotensin II + H2O -> Asp + angiotensin III (i.e. Asp-Tyr-Arg-Val-Tyr-Ile-His-Pro-Phe, best substrate; product: i.e. Tyr-Arg-Val-Tyr-Ile-His-Pro-Phe) [Saccharomyces cerevisiae, Saccharomyces cerevisiae B-8032]; angiotensin II antipeptide + H2O -> Glu + Gly-Val-Thr-Val-His-Pro-Val (i.e. Glu-Gly-Val-Thr-Val-His-Pro-Val) [Saccharomyces cerevisiae]; angiotensin II antipeptide + H2O -> ? [Saccharomyces cerevisiae]; angiotensinogen 1-14 + H2O -> Asp + Arg-Val-Tyr-Ile-His-Pro-Phe-His-Leu-Leu-Val-Tyr-Ser (i.e. Asp-Arg-Val-Tyr-Ile-His-Pro-Phe-His-Leu-Leu-Val-Tyr-Ser, low activity) [Saccharomyces cerevisiae]; angiotensinogen 1-14 + H2O -> ? [Saccharomyces cerevisiae]; the enzyme is specific for unblocked N-terminal acidic amino acid residues, no activity with N-acetyl-angiotensinogen 1-14, Tyr-bradykinin, Ile-Ser-bradykinin, and [Sar1, Ala8]-angiotensin II, overview [Saccharomyces cerevisiae, Saccharomyces cerevisiae B-8032]
Inhibitors (-): 1,10-phenanthroline (33.5% inhibition at 5 mM) [Saccharomyces cerevisiae]; EDTA (76.1% inhibition at 20 mM) [Saccharomyces cerevisiae]; poor inhibition by bestatin at 0.2 mM [Saccharomyces cerevisiae]
KM: 0.064 mM for angiotensin I [Saccharomyces cerevisiae]
Specific activity: angiotensin I: 100%, angiotensin II: 144%, angiotensinogen 1-14: 35%, angiotensin II antipeptide: 116%, N-acetyl-angiotensinogen 1-14: 0%, Tyr-bradykinin: 0%, Ile-Ser-bradykinin: 0%, [sar1,ala8] angiotensin II: 0% [Saccharomyces cerevisiae]
Subunits: dodecamer (12 * 56000, SDS-PAGE) [Saccharomyces cerevisiae]; dodecamer (dodecamer comprising 12 identical units) [Saccharomyces cerevisiae]; peptide mass fingerprinting by MALDI-TOF MS analysis [Saccharomyces cerevisiae]
Molecular weight: 56000 Da (monomer, determined by SDS-PAGE) [Saccharomyces cerevisiae]; 680000 Da (gel filtration) [Saccharomyces cerevisiae]; 680000 Da (native enzyme, dodecamer, determined using a Superose 6 column) [Saccharomyces cerevisiae]
pH optimum: neutral pH-optimum [Saccharomyces cerevisiae]
Temperature optimum: 37 °C (assay at) [Saccharomyces cerevisiae]; 37 °C (activity assay) [Saccharomyces cerevisiae]
Cloning: gene YHR113W, located on chromosome VIII, DNA and amino acid sequence determination and analysis [Saccharomyces cerevisiae]
Purification: aspartyl aminopeptidase is purified from yeast cells, using ultracentrifugation, ammonium sulfate fractionating, and chromatography on a Bio-Gel column, on a Mono Q column, and a Superose 6 column [Saccharomyces cerevisiae]; native enzyme to homogeneity by ultracentrifugation, ammonium sulfate fractionation, anion exchange chromatography, and gel filtration [Saccharomyces cerevisiae]
Names used: Aminopeptidase [Saccharomyces cerevisiae]; aspartyl aminopeptidase [Saccharomyces cerevisiae]; Yhr113w [Saccharomyces cerevisiae]

Adang, M.J. Aminopeptidase A (2004), Handbook of Proteolytic Enzymes (2nd Edition), 1, 299-303.
Organisms: Mus musculus
Substrates and products: the enzyme catalyzes the hydrolysis of N-terminal alpha-L-glutamyl and alpha-L-aspartyl residues; N-(alpha-L-glutamyl)-2-naphthylamide + H2O -> L-glutamic acid + 2-naphthylamine; N-(alpha-L-glutamyl)-4-nitroanilide + H2O -> L-glutamic acid + 4-nitroaniline
Localisation: cytoplasm

Simmons, W.H. Aspartyl aminopeptidase (2004), Handbook of Proteolytic Enzymes (2nd Edition), 1, 937-939.
Organisms: Homo sapiens, Mus musculus, Oryctolagus cuniculus
Reaction and mechanism: release of an N-terminal aspartate or glutamate from a peptide, with a preference for aspartate (the conserved residues His94, His170, and His440 are essential for activity) [Mus musculus, Homo sapiens, Oryctolagus cuniculus]
Substrates and products: angiotensin II + H2O -> Asp + angiotensin III (i.e. Asp-Tyr-Arg-Val-Tyr-Ile-His-Pro-Phe; product: i.e. Tyr-Arg-Val-Tyr-Ile-His-Pro-Phe) [Mus musculus, Homo sapiens, Oryctolagus cuniculus]; Asp-Ala-Pro-chromogen + H2O -> Asp + Ala-Pro-chromogen [Mus musculus, Homo sapiens, Oryctolagus cuniculus]; Asp-Lys-Ala-Leu + H2O -> Asp + Lys-Ala-Leu (lower activity) [Mus musculus, Homo sapiens, Oryctolagus cuniculus]; substrate specificity, overview, the substrate chain length is important for activity, the enzyme has little or no activity towards aminoacyl-arylamines, no or little activity towards aspartyl dipeptides with a positively charged residue in the second position [Mus musculus, Homo sapiens, Oryctolagus cuniculus]; N-(alpha-L-aspartyl)-4-nitroanilide + H2O -> L-aspartic acid + 4-nitroaniline [Mus musculus, Homo sapiens, Oryctolagus cuniculus]; N-(alpha-L-glutamyl)-2-naphthylamide + H2O -> L-glutamic acid + 2-naphthylamine [Mus musculus, Homo sapiens, Oryctolagus cuniculus]; N-(alpha-L-glutamyl)-4-nitroanilide + H2O -> L-glutamic acid + 4-nitroaniline [Mus musculus, Homo sapiens, Oryctolagus cuniculus]
Metals and ions: the enzyme is not affected by chloride ions [Mus musculus, Homo sapiens, Oryctolagus cuniculus]
Inhibitors (-): 1,10-phenanthroline (complete inhibition) [Homo sapiens, Mus musculus, Oryctolagus cuniculus]; DTT (high inhibition at 1 mM) [Homo sapiens, Mus musculus]; DTT (88% inhibition at 1 mM) [Oryctolagus cuniculus]; EDTA (weak inhibition) [Homo sapiens, Mus musculus, Oryctolagus cuniculus]; no inhibition by Zn2+ in contrary to glutamyl aminopeptidase, EC 3.4.11.7, no inhibition by Glu-thiol, Asp-thiol, bestatin, amastatin, and puromycin [Homo sapiens, Mus musculus, Oryctolagus cuniculus]
Localisation: cytoplasm [Mus musculus, Homo sapiens, Oryctolagus cuniculus]
Source tissue: brain [Oryctolagus cuniculus]; broad tissue distribution [Mus musculus, Homo sapiens, Oryctolagus cuniculus]
Subunits: octamer (8 * 55000, SDS-PAGE, 8 * 52428, amino acid sequence calculation) [Homo sapiens]
Molecular weight: 52428 Da (8 * 55000, SDS-PAGE, 8 * 52428, amino acid sequence calculation) [Homo sapiens]; 55000 Da (8 * 55000, SDS-PAGE, 8 * 52428, amino acid sequence calculation) [Homo sapiens]; 440000 Da (gel filtration) [Homo sapiens]
pH optimum: neutral pH-optimum [Mus musculus, Homo sapiens, Oryctolagus cuniculus]; 7.5 (assay at) [Mus musculus, Homo sapiens, Oryctolagus cuniculus]
pI: 7.03 (sequence calculation) [Homo sapiens]
Cloning: DNA and amino acid sequence determination and analysis [Mus musculus]; DNA and amino acid sequence determination and analysis, expression in Escherichia coli as His6-tagged enzyme [Homo sapiens]
Purification: recombinant His6-tagged enzyme from Escherichia coli by nickel affinity chromatography to homogeneity [Homo sapiens]; soluble enzyme from brain to homogeneity by affinity chromatography, gel filtration, hydrophobic interaction and hydroxyapatite chromatography [Oryctolagus cuniculus]
Names used: DAP [Mus musculus, Homo sapiens, Oryctolagus cuniculus]; the enzyme belongs to the peptidase family M18 [Mus musculus, Homo sapiens, Oryctolagus cuniculus]

Gasparello-Clemente, E.; Casis, L.; Varona, A.; Gil, J.; Irazusta, J.; Silveira, P.F. Aminopeptidases in visceral organs during alterations in body fluid volume and osmolality (2003), Peptides, 24, 1367-1372.
Organisms: Rattus norvegicus
Protein: male Wistar rats
Substrates and products: L-Asp-2-naphthylamide + H2O -> L-Asp + 2-naphthylamine
Specific activity: enzyme activities in soluble fractions of heat, kidney, lung, and adrenal gland from PEG-treated rats, acute salt-loaded rats, water-overloaded rats, salt-loaded rats, and water-deprived rats, overview; 0.00013 µmol/min/mg (normal healthy rats, soluble fraction of heart, APA); 0.00013 µmol/min/mg (normal healthy rats, soluble fraction of lung, APA); 0.00024 µmol/min/mg (normal healthy rats, soluble fraction of adrenal gland, APA); 0.00032 µmol/min/mg (normal healthy rats, soluble fraction of kidney medulla, APA); 0.00041 µmol/min/mg (normal healthy rats, soluble fraction of kidney cortex, APA)
Localisation: soluble
Source tissue: adrenal gland; heart; kidney (cortex and medulla); lung; enzyme in visceral organs during alterations in body fluid volume and osmolality, overview; renal cortex; renal medulla
pH optimum: 7.4 (assay at)
Temperature optimum: 37 °C (assay at)
Purification: partially, subcellular fractionation
Names used: acid aminopeptidase; APA; soluble acid aminopeptidase

Varona, A.; Blanco, L.; Lopez, J.I.; Gil, J.; Agirregoitia, E.; Irazusta, J.; Larrinaga, G. Altered levels of acid, basic, and neutral peptidase activity and expression in human clear cell renal cell carcinoma (2007), Am. J. Physiol. Renal Physiol., 292, F780-F788.
Organisms: Homo sapiens
Substrates and products: Asp-2-naphthylamide + H2O -> Asp + 2-naphthylamine
Localisation: cytosol
Source tissue: clear cell adenocarcinoma cell; kidney; renal cell carcinoma cell
Names used: acid peptidase; Asp-AP

Watanabe, J.; Tanaka, H.; Akagawa, T.; Mogi, Y.; Yamazaki, T. Characterization of Aspergillus oryzae aspartyl aminopeptidase expressed in Escherichia coli (2007), Biosci. Biotechnol. Biochem., 71, 2557-2560.
Organisms: Aspergillus oryzae
Protein: AO090102000599 (Q2U9Z9), dapA (Q2UPZ7)
Substrates and products: angiotensin II + H2O -> Asp + angiotensin III; Asp-p-nitroanilide + H2O -> Asp + p-nitroaniline (64% activity); Glu-p-nitroanilide + H2O -> Glu + p-nitroaniline (100% activity); does not hydrolyze [Asn1, Val5]-angiotensin II, less than 0.5% activity on Ala-p-nitroanilide, Pro-p-nitroanilide, Met-p-nitroanilide, Arg-p-nitroanilide, and Leu-p-nitroanilide
Metals and ions: Co2+ (294% increase of activity at 0.4 mM); Mn2+ (91% increase of activity at 0.4 mM)
Inhibitors (-): Ca2+ (57% residual activity at 40 mM; 57% residual activity at 40 mM); EDTA (54% residual activity at 20 mM; 54% residual activity at 20 mM); NaCl (about 30% of activity is retained in 20% (w/v) NaCl; about 30% of activity is retained in 20% (w/v) NaCl); o-phenanthroline (43% residual activity at 5 mM; 43% residual activity at 5 mM); Zn2+ (27% residual activity at 0.4 mM; 27% residual activity at 0.4 mM)
Molecular weight: 54430 Da (calculated from amino acid sequence); 57700 Da (SDS-PAGE)
pH optimum: 7
pH range: 6-9
Temperature optimum: 50 °C
Thermal stability: 50 °C (the enzyme remains stabel upt to 50°C and retains about 70% activity after 20 h at 50°C, is inactivated rapidly at temperature in excess of this); 50 °C (the enzyme remains stable upt to 50°C and retains about 70% activity after 20 h at 50°C, is inactivated rapidly at temperature in excess of this)
Cloning: expressed in Escherichia coli
Purification: Ni-Sepharose 6 Fast Flow column chromatography
Names used: angiotensinase; AspAP; aspartyl-AP; DAP; peptidase E

Banegas, I.; Barrero, F.; Duran, R.; Morales, B.; Luna, J.D.; Prieto, I.; Ramirez, M.; Alba, F.; Vives, F. Plasma aminopeptidase activities in Parkinsons disease (2006), Horm. Metab. Res., 38, 758-760.
Organisms: Homo sapiens
Substrates and products: Asp-2-naphthylamide + H2O -> Asp + 2-naphthylamine
Source tissue: blood plasma
Names used: AspAP

Teuscher, F.; Lowther, J.; Skinner-Adams, T.S.; Spielmann, T.; Dixon, M.W.; Stack, C.M.; Donnelly, S.; Mucha, A.; Kafarski, P.; Vassiliou, S.; Gardiner, D.L.; Dalton, J.P.; Trenholme, K.R. The M18 aspartyl aminopeptidase of the human malaria parasite Plasmodium falciparum (2007), J. Biol. Chem., 282, 30817-30826.
Organisms: Plasmodium falciparum
Substrates and products: Asp-7-amido-4-methylcoumarin + H2O -> Asp + 7-amino-4-methylcoumarin; Glu-7-amido-4-methylcoumarin + H2O -> Glu + 7-amino-4-methylcoumarin; no hydrolysis is observed against Leu-7-amido-4-methylcoumarin, Phe-7-amido-4-methylcoumarin, Ala-7-amido-4-methylcoumarin, Pro-7-amido-4-methylcoumarin, Gly-7-amido-4-methylcoumarin, Val-7-amido-4-methylcoumarin, Arg-7-amido-4-methylcoumarin, and Ile-7-amido-4-methylcoumarin
Metals and ions: Co2+ (enhanced activity); activity is not enhanced by Ca2+, Fe2+, Mg2+, Mn2+, and Ni2+
Inhibitors (-): 1-amino-1,3-propanediphosphonic acid; 3-amino-3-(P-methylphosphinyl)propionic acid; 3-amino-3-phosphonopropionic acid; 3-amino-3-[P-(2-carboxypropyl)phosphinyl]propionic acid; 4-amino-4-(P-phenylphosphinyl)butyric acid (20% inhibition at 1.83 mM); 4-amino-4-phosphonobutyric acid; 4-amino-4-[P-(2-carboxypropyl)phosphinyl]butyric acid; 5-amino-5-phosphonopentanoic acid; EDTA (activity is reduced to 14% after incubating with 10 mM EDTA); o-phenanthroline (activity is reduced to 8.3% after incubating with 20 mM o-phenanthroline); Zn2+ (Zn2+ abolishes activity at 1 mM)
Ki: 0.00034 mM for 4-amino-4-phosphonobutyric acid (at pH 7.5); 0.0044 mM for 1-amino-1,3-propanediphosphonic acid (at pH 7.5); 0.0271 mM for 3-amino-3-phosphonopropionic acid (at pH 7.5); 0.0427 mM for 4-amino-4-[P-(2-carboxypropyl)phosphinyl]butyric acid (at pH 7.5); 0.105 mM for 5-amino-5-phosphonopentanoic acid (at pH 7.5); 0.183 mM for 3-amino-3-[P-(2-carboxypropyl)phosphinyl]propionic acid (at pH 7.5); 0.395 mM for 3-amino-3-(P-methylphosphinyl)propionic acid (at pH 7.5)
KM: 0.135 mM for Glu-7-amido-4-methylcoumarin; 0.136 mM for Glu-7-amido-4-methylcoumarin (in the presence of 1 mM Co2+); 0.327 mM for Asp-7-amido-4-methylcoumarin (in the presence of 1 mM Co2+); 0.385 mM for Asp-7-amido-4-methylcoumarin
kcat: 0.011 s-1 for Glu-7-amido-4-methylcoumarin (at pH 7.5, in the absesence of Co2+); 0.05 s-1 for Asp-7-amido-4-methylcoumarin (at pH 7.5, in the absence of Co2+); 0.33 s-1 for Glu-7-amido-4-methylcoumarin (at pH 7.5, in the presence of 1 mM Co2+); 0.354 s-1 for Asp-7-amido-4-methylcoumarin (at pH 7.5, in the presence of 1 mM Co2+)
Localisation: cytosol
Subunits: homooctamer (8 * 65000, SDS-PAGE); homooctamer (8 * 70000, high performance liquid chromatography)
Molecular weight: 65000 Da (8 * 65000, SDS-PAGE); 70000 Da (8 * 70000, high performance liquid chromatography); 520000 Da (SDS-PAGE); 560000 Da (high performance liquid chromatography)
pH optimum: 7.5
pH range: 6-9
pH stability: 6-11 (stable when stored for 1 h at 37°C over the pH range 6 to 11)
Thermal stability: 37 °C (stable when stored for 1 h at 37°C over the pH range 6 to 11)
Cloning: expressed in Sf9 insect cells
Purification: Ni-NTA-agarose column chromatography and Superdex-200 gel filtration
Names used: M18 aspartyl aminopeptidase; M18AAP

Segarra, A.B.; Wangensteen, R.; Ramirez, M.; Banegas, I.; Hermoso, F.; Vargas, F.; Vives, F.; Duran, R.; Alba, F.; de Gasparo, M.; Prieto, I. Atrial angiotensinase activity in hypothyroid, euthyroid, and hyperthyroid rats (2006), J. Cardiovasc. Pharmacol., 48, 117-120.
Organisms: Rattus norvegicus
Substrates and products: angiotensin I + H2O -> Asp + des-Asp-angiotensin I; Asp-2-naphthylamide + H2O -> Asp + 2-naphthylamine
Source tissue: atrium; heart
Names used: AspAP

Banegas, I.; Prieto, I.; Vives, F.; Alba, F.; de Gasparo, M.; Segarra, A.B.; Hermoso, F.; Duran, R.; Ramirez, M. Brain aminopeptidases and hypertension (2006), J. Renin Angiotensin Aldosterone Syst., 7, 129-134.
Organisms: Rattus norvegicus
Substrates and products: angiotensin I + H2O -> Asp + des-Asp-angiotensin I; Asp-2-naphthylamide + H2O -> Asp + 2-naphthylamine (most susceptible substrate)
Inhibitors (-): not inhibited by amastatin, bestatin, or EDTA
Localisation: microsome
Source tissue: brain; kidney
Names used: AspAP (considered initially an alternative name for glutamyl aminopeptidase)

Lee, S.; Kim, J.S.; Yun, C.H.; Chae, H.Z.; Kim, K. Aspartyl aminopeptidase of Schizosaccharomyces pombe has a molecular chaperone function (2009), BMB Rep., 42, 812-816.
Organisms: Schizosaccharomyces pombe
Protein: ape4 (O36014)
Substrates and products: angiotensin I + H2O -> L-Asp + des-Asp-angiotensin I
Function: physiological function (aspartyl aminopeptidase is a moonlight protein that has aspartyl aminopeptidase and chaperone activities)
Subunits: x * 47000, SDS-PAGE
Molecular weight: 47000 Da (x * 47000, SDS-PAGE); 200000 Da (gel filtration)
Thermal stability: 60-70 °C (AAP is not precipitated by heat treatment for 30 min at 60°C, only less than 10% of AAP protein is precipitated by heating at 70°C)
Cloning: expressed in Escherichia coli BL21(DE3) cells
Purification: DEAE-Sephacel gel filtration and TSK phenyl 5-PW gel filtration
Names used: AAP

Trenholme, K.R.; Brown, C.L.; Skinner-Adams, T.S.; Stack, C.; Lowther, J.; To, J.; Robinson, M.W.; Donnelly, S.M.; Dalton, J.P.; Gardiner, D.L. Aminopeptidases of malaria parasites: new targets for chemotherapy (2010), Infect. Disord. Drug Targets, 10, 217-225.
Organisms: Plasmodium falciparum
Localisation: vacuole
Source tissue: trophozoite
Names used: M18AAP

Cai, W.W.; Wang, L.; Chen, Y. Aspartyl aminopeptidase, encoded by an evolutionarily conserved syntenic gene, is colocalized with its cluster in secretory granules of pancreatic islet cells (2010), Biosci. Biotechnol. Biochem., 74, 2050-2055.
Organisms: Mus musculus
Protein: Dnpep (Q9Z2W0)
Substrates and products: L-aspartyl-beta-naphthylamide + H2O -> L-aspartic acid + beta-naphthylamine
Localisation: secretory granule
Source tissue: brain; pancreatic alpha cell
Names used: aspartyl aminopeptidase

Yuga, M.; Gomi, K.; Klionsky, D.J.; Shintani, T. Aspartyl aminopeptidase is imported from the cytoplasm to the vacuole by selective autophagy in Saccharomyces cerevisiae (2011), J. Biol. Chem., 286, 13704-13713.
Organisms: Saccharomyces cerevisiae
Function: physiological function (a small portion localizes in the vacuole, but its vacuolar transport is accelerated by nutrient starvation, and it stably resides in the vacuole lumen, it is proposed that cytosolic enzyme is redistributed to the vacuole when yeast cells need more active vacuolar degradation)
Localisation: cytoplasm; vacuole
Subunits: x * 55000, immunoblot analysis
Molecular weight: 55000 Da (x * 55000, immunoblot analysis)
Cloning: expressed in Escherichia coli BL21(DE3), GFP- and hemagglutinin-tagged constructs
Purification: SDS-PAGE, used for immunization
Names used: Ape4; aspartyl aminopeptidase; Yhr113w

Lee, A.; Slattery, C.; Nikolic-Paterson, D.J.; Hryciw, D.H.; Wilk, S.; Wilk, E.; Zhang, Y.; Valova, V.A.; Robinson, P.J.; Kelly, D.J.; Poronnik, P. Chloride channel ClC-5 binds to aspartyl aminopeptidase to regulate renal albumin endocytosis (2015), Am. J. Physiol. Renal Physiol., 308, F784-F792.
Organisms: Didelphis sp., Rattus norvegicus
Function: physiological function (aspartyl aminopeptidase immunoprecipitates with beta-actin and tubulin, suggesting a role in cytoskeletal maintenance. Enzyme is not present in the urine of healthy rats, however, it is readily detected in the urine in rat models of mild and heavy proteinuria. Urinary levels correlate with the severity of proteinuria) [Rattus norvegicus]; physiological function (aspartyl aminopeptidase interacts with ClC-5, a chloride/proton exchanger that plays an obligate role in albumin uptake by the renal proximal tubule. ClC-5 forms an endocytic complex with the albumin receptor megalin/cubilin. Aspartyl aminopeptidase and ClC-5 associate in cells. The two proteins bind directly to each other. Overexpression of wild-type aspartyl aminopeptidase increases cell-surface levels of ClC-5 and albumin uptake. Overexpression results in significant decrease in the amount of G actin, suggesting a role for aspartyl aminopeptidase in stabilizing the cytoskeleton) [Didelphis sp.]
Localisation: cytosol [Rattus norvegicus, Didelphis sp.]
Source tissue: kidney [Rattus norvegicus, Didelphis sp.]
Application: medicine (enzyme is not present in the urine of healthy rats, however, it is readily detected in the urine in rat models of mild and heavy proteinuria. Urinary levels correlate with the severity of proteinuria) [Rattus norvegicus]

Chaikuad, A.; Pilka, E.; De Riso, A.; Von Delft, F.; Kavanagh, K.; Venien-Bryan, C.; Oppermann, U.; Yue, W. Structure of human aspartyl aminopeptidase complexed with substrate analogue: Insight into catalytic mechanism, substrate specificity and M18 peptidase family (2012), BMC Struct. Biol., 12, 14.
Organisms: Homo sapiens
Protein: DNPEP (Q9ULA0)
Crystal structure: in complex with zinc and substrate analogue aspartate-beta-hydroxamate, to 2.2 A resolution. Structure reveals a dodecameric machinery built by domain-swapped dimers, in agreement with electron microscopy data. For both Asp-Ala and Glu-Ala substrates, the Asp and Glu side chains fit into the P1 substrate pocket without steric constraints, while the main chain is modeled onto the hydroxamate group of aspartate-beta-hydroxamate in a position optimal for hydrolysis. The P1 substrate pocket is created by strand beta15 and the beta16-alpha12 and beta17-alpha13 loops, with the beta17-lpha13 loop lining the wall and restricting the dimensions of the pocket. This limited space disfavours bulky hydrophobic residues
Names used: DNPEP